Pathway: LPS lipid A biosynthesis
Organism: Rickettsia conorii (strain ATCC VR-613 / Malish 7)

Class: Bacterial outer membrane biogenesis

Member: Lipid-A-disaccharide synthase, gene lpxB (RC0440), UniProt Q92II0, EC 2.4.1.182
  a lipid X + a UDP-2-N,3-O-bis[(3R)-3-hydroxyacyl]-alpha-D-glucosamine = a lipid A disaccharide + UDP + H(+) [RHEA:67828]
  Function: Condensation of UDP-2,3-diacylglucosamine and 2,3-diacylglucosamine-1-phosphate to form lipid A disaccharide, a precursor of lipid A, a phosphorylated glycolipid that anchors the lipopolysaccharide to the outer membrane of the cell.
Member: UDP-3-O-acylglucosamine N-acyltransferase, gene lpxD (RC0010), UniProt Q92JQ7, EC 2.3.1.191
  a UDP-3-O-[(3R)-3-hydroxyacyl]-alpha-D-glucosamine + a (3R)-hydroxyacyl-[ACP] = a UDP-2-N,3-O-bis[(3R)-3-hydroxyacyl]-alpha-D-glucosamine + holo-[ACP] + H(+) [RHEA:53836]
  Function: Catalyzes the N-acylation of UDP-3-O-acylglucosamine using 3-hydroxyacyl-ACP as the acyl donor. Is involved in the biosynthesis of lipid A, a phosphorylated glycolipid that anchors the lipopolysaccharide to the outer membrane of the cell.
  Evidence for the pathway: by sequence model
